Organism: Burkholderia cenocepacia (strain ATCC BAA-245 / DSM 16553 / LMG 16656 / NCTC 13227 / J2315 / CF5610) (Burkholderia cepacia (strain J2315))

Sub-pathway: dTMP from thymine
Step 1 of 2: Thymidine phosphorylase, gene deoA (BceJ2315_69820), UniProt B4EPB7, EC 2.4.2.4
  thymidine + phosphate = 2-deoxy-alpha-D-ribose 1-phosphate + thymine [RHEA:16037]
  Evidence for the pathway: by sequence model

Pathway: dTMP biosynthesis via salvage pathway (pyrimidine metabolism) in Burkholderia cenocepacia (strain ATCC BAA-245 / DSM 16553 / LMG 16656 / NCTC 13227 / J2315 / CF5610) (Burkholderia cepacia (strain J2315)).
